Molecular mechanism of cGAS-STING signalling
The inflammatory clock: how cGAS-STING ticks in the aging ovary. Yanjing Ma, et al. Front Cell Dev Biol. 2026 Feb 24;14(NA). PMC12972751, F1

Molecular mechanism of cGAS-STING signalling. The initial function of cGAS-STING signalling is to defend host cells against pathogens, and later studies have shown that this pathway is also related to inflammatory diseases and senescence. Upon sensing cytosolic DNA, cGAS becomes activated and catalyzes the synthesis of the second messenger cGAMP, which subsequently activates STING located on the endoplasmic reticulum. Activated STING translocates to the Golgi apparatus and recruits TBK1 kinase, leading to the phosphorylation and nuclear translocation of the downstream transcription factor IRF3, thereby inducing type I interferon expression. Meanwhile, STING can also activate the NF-κB signaling pathway through the IKK complex, promoting the production of various pro-inflammatory cytokines and thereby jointly mediating the onset and progression of inflammation and cellular senescence. cGAMP, cyclic GMP-AMP; cGAS, cyclic GMP-AMP synthase; ER,endoplasmic reticulum; ERGIC, ER–Golgi intermediate compartment; IFN, interferon; IRF-3, interferon regulatory factor-3; STING, stimulator of interferon genes; TBK1, TANK-binding kinase 1; ROS, reactive oxygen species; IL-6,Interleukin-6; IL-1β,Interleukin-1β; TNF-α, tumor necrosis factor-α

Text mining of the figure suggests these Homo sapiens genes: CGAS, IRF3, IL6
